MNXR120361: reaction in the MetaNetX namespace

Reaction: 2-oxoglutarate + (E)-caffeoyl-CoA + O2 = CO2 + 2,4,6-trihydroxycinnamoyl-CoA + succinate
Mass and charge balanced.
Compounds:
- 2-oxoglutarate (MNXM1368744; chebi:16810), C5H4O5, charge -2, SMILES O=C([O-])CCC(=O)C(=O)[O-]
- (E)-caffeoyl-CoA (MNXM1369521; chebi:87136), C30H38N7O19P3S, charge -4, SMILES CC(C)(COP(=O)([O-])OP(=O)([O-])OC[C@H]1O[C@@H](N2C=NC3=C2N=CN=C3N)[C@H](O)[C@@H]1OP(=O)([O-])[O-])[C@@H](O)C(=O)NCCC(=O)NCCSC(=O)/C=C/C1=CC=C(O)C(O)=C1
- O2 (MNXM735438; chebi:15379), O2, charge 0, SMILES O=O
- CO2 (MNXM13; chebi:16526), CO2, charge 0, SMILES O=C=O
- 2,4,6-trihydroxycinnamoyl-CoA (MNXM147710; metacycM:CPD-18078), C30H38N7O20P3S, charge -4, SMILES CC(C)(COP(=O)([O-])OP(=O)([O-])OC[C@H]1O[C@@H](N2C=NC3=C2N=CN=C3N)[C@H](O)[C@@H]1OP(=O)([O-])[O-])[C@@H](O)C(=O)NCCC(=O)NCCSC(=O)/C=C/C1=CC(O)=C(O)C=C1O
- succinate (MNXM25; chebi:30031), C4H4O4, charge -2, SMILES O=C([O-])CCC(=O)[O-]
EC numbers: 1.14.11

The same reaction in each source database:
- MetaCyc RXN-16762: (E)-caffeoyl-CoA + 2-oxoglutarate + dioxygen => 2,4,6-trihydroxycinnamoyl-CoA + succinate + CO2
- ModelSEED rxn45432: O2 + 2-Oxoglutarate + Caffeoyl-CoA = CO2 + Succinate + 2,4,6-trihydroxycinnamoyl-CoA
